ZNF644 protein (gene ZNF644, UniProt A3KMW9, BMDBP02372)

Organism: Bos taurus
Type: enzyme
General function: Involved in zinc ion binding

Associated metabolites:
Zinc